ETS1 (ETS proto-oncogene 1, transcription factor) (part 2 of 2)
Homo sapiens, CollecTRI2

Regulator class: DNA-binding transcription factor
Content: signed links from curated resources and from text mining of abstracts (ExTRI2); counts in brackets are statements of an increase or a decrease

Activated targets, continued:
- PSEN1: ExTRI2, TFactS, NTNU Curated, DoRothEA_A (11 up, 1 down); PMID 10942770, 12444985, 12750007, 12928043, 18374905, 27177724
- PSMB5 (proteasome 20S subunit beta 5): TFactS
- PSPN: TFactS
- PTGS2: ExTRI2, NTNU Curated, DoRothEA_A (9 up, 3 down); PMID 17505916, 24287791, 37490064, 22613973, 9786861, 22237629, 11424091
- PTHLH: ExTRI2, TRRUST, TFactS, NTNU Curated, DoRothEA_A (25 up, 1 down); PMID 15072578, 8063775, 11590145, 12628005, 15889157, 9030555, 10612419, 12850290 and 4 more
- PTK2: ExTRI2; PMID 29174800
- PTPN1: ExTRI2 (2 up, 0 down); PMID 35607953
- RAD51: ExTRI2, TFactS, NTNU Curated, DoRothEA_A (2 up, 0 down); PMID 16398215
- RAF1: ExTRI2; PMID 30392041
- REN: ExTRI2, TFactS, NTNU Curated (7 up, 0 down); PMID 15792957
- RETNLB: ExTRI2 (3 up, 0 down); PMID 17127463
- RHOC: ExTRI2, TRRUST, NTNU Curated (5 up, 0 down); PMID 21732343, 16715134, 23474984
- RHOH: ExTRI2 (3 up, 0 down); PMID 35149775
- RNF11 (ring finger protein 11): ExTRI2, TFactS; PMID 15707580
- ROBO4: ExTRI2; PMID 35894043
- RUNX1: TFactS, DoRothEA_A (2 up, 0 down)
- RUNX2: ExTRI2 (4 up, 0 down); PMID 35403609, 20576608, 24726443
- RUNX3: ExTRI2, NTNU Curated (7 up, 0 down); PMID 19917777, 32762126
- RYBP: ExTRI2 (2 up, 0 down); PMID 30638661
- S100A8: ExTRI2; PMID 22971289
- SDC2: ExTRI2; PMID 22745764
- SELE: ExTRI2, NTNU Curated (5 up, 0 down); PMID 18761727, 20368503
- SELL: ExTRI2, NTNU Curated (3 up, 0 down); PMID 23133314, 19041738
- SELP: ExTRI2; PMID 20368503
- SERPINB5: ExTRI2, TFactS, NTNU Curated (5 up, 0 down); PMID 9040939, 21187389, 21439064
- SERPINE1: ExTRI2, NTNU Curated (12 up, 0 down); PMID 11590145, 23708702, 26617730, 16500919, 18636553, 16138193, 18958307
- SH2D1A: ExTRI2, TFactS, NTNU Curated (2 up, 0 down); PMID 15459902
- SH3PXD2A: ExTRI2; PMID 30523634
- SIGLEC15: ExTRI2 (2 up, 0 down); PMID 36614238
- SLC26A3: ExTRI2, TRRUST, TFactS, SIGNOR, DoRothEA_A (6 up, 0 down); PMID 7935445
- SLC2A1 (solute carrier family 2 member 1): ExTRI2 (2 up, 0 down); PMID 27878249
- SLC7A11: ExTRI2 (4 up, 0 down); PMID 37490064, 31000598, 34146401, 37327642
- SLFN11 (schlafen family member 11): ExTRI2; PMID 25779942
- SLTM: ExTRI2 (7 up, 0 down); PMID 25531327, 30004628, 8934537, 30667542
- SNAI1: ExTRI2 (2 up, 0 down); PMID 35451213, 15592518
- SNHG10: ExTRI2 (2 up, 0 down); PMID 33298070
- SOX10: ExTRI2 (2 up, 0 down); PMID 25912689, 23969311, 21775416
- SOX18: ExTRI2; PMID 35894043
- SP1: GEREDB, NTNU Curated (2 up, 0 down); PMID 7657162, 17656364
- SPP1: ExTRI2, TFactS, NTNU Curated (11 up, 1 down); PMID 16670084, 8635216, 9794229, 37698712, 18712054, 14990565, 21343932, 20576608 and 1 more
- SQLE: ExTRI2; PMID 16120615
- SRC: ExTRI2 (2 up, 0 down); PMID 33108739
- STAT1: ExTRI2, NTNU Curated (5 up, 0 down); PMID 15996661, 32012175
- TBX21: ExTRI2 (4 up, 0 down); PMID 22438254, 32350509, 22608498
- TBX22 (T-box transcription factor 22): ExTRI2, SIGNOR (4 up, 0 down); PMID 25373698
- TBXA2R: ExTRI2, HTRI, TRRUST, NTNU Curated, DoRothEA_A (2 up, 0 down); PMID 18698092
- TFAP2A: ExTRI2, TRRUST, TFactS, NTNU Curated, DoRothEA_A (7 up, 0 down); PMID 12843180
- TFF1: ExTRI2; PMID 23874775
- TGFA: ExTRI2; PMID 20068146
- TGFB1: ExTRI2 (2 up, 0 down); PMID 37995775, 22689745
- TGFBR2: ExTRI2, TRRUST, TFactS, DoRothEA_A (2 up, 0 down); PMID 14976186, 10508522
- THBD: ExTRI2, TFactS (3 up, 0 down); PMID 19091791
- THPO: ExTRI2; PMID 36226497
- THY1: ExTRI2, TFactS, NTNU Curated (2 up, 0 down); PMID 16818745, 15592518
- TIE1: ExTRI2; PMID 9973326
- TIMP1: ExTRI2, TFactS, NTNU Curated, DoRothEA_A (4 up, 2 down); PMID 8557686, 10051488, 18636553, 16786167
- TIMP3: ExTRI2; PMID 18636553
- TJP1: ExTRI2; PMID 36064747
- TLR4: ExTRI2, TFactS (5 up, 0 down); PMID 29523762, 37231959, 15537384
- TMEM131L: TRRUST, NTNU Curated (6 up, 0 down); PMID 24280132, 23117818, 21445343
- TMEM158: TRRUST; PMID 11822868
- TMPRSS2: ExTRI2; PMID 28050800
- TNC: ExTRI2, TRRUST, TFactS, GOA, SIGNOR, NTNU Curated, DoRothEA_A (12 up, 0 down); PMID 15001984, 10618716, 14734780, 16245312, 8635216
- TNF: ExTRI2, HTRI, TFactS, CytReg, NTNU Curated, DoRothEA_A (9 up, 2 down); PMID 16199883, 10913190, 7896795, 12509451, 9780181, 27164408, 20068146, 8284209 and 1 more
- TNFRSF8: ExTRI2, DoRothEA_A (3 up, 0 down); PMID 20019798, 22107829
- TNFSF11 (TNF superfamily member 11): ExTRI2; PMID 35999392, 33592912
- TNFSF14: TRRUST, CytReg, DoRothEA_A (4 up, 0 down); PMID 12215452
- TP53: ExTRI2, TRRUST, NTNU Curated, DoRothEA_A (8 up, 0 down); PMID 10510472, 12145208, 19022222, 8649821, 20686355, 37929990
- TRA2B: ExTRI2 (2 up, 0 down); PMID 23935626, 23361474
- TRAJ60: ExTRI2 (2 up, 1 down); PMID 28231333, 25286944, 22516255, 2237431, 25083921, 9106660, 7774816, 7651541 and 1 more
- TRBV20OR9-2: ExTRI2; PMID 34830080
- TWIST1: ExTRI2 (3 up, 0 down); PMID 30790340, 29909489
- TXNIP: ExTRI2 (9 up, 0 down); PMID 24897113, 19932085, 32350509, 35888758
- UBL3: ExTRI2; PMID 9045705
- ULBP2 (UL16 binding protein 2): ExTRI2; PMID 21321117
- USP2: ExTRI2; PMID 38131611
- VCAM1: ExTRI2, TFactS; PMID 35064409, 21372295, 21310411
- VEGFA: ExTRI2, DoRothEA_A (9 up, 2 down); PMID 15173033, 17622743, 12642363, 29904943, 17546598, 12971829, 22393285, 25421630 and 1 more
- VWF: ExTRI2, HTRI, TRRUST, TFactS, SIGNOR, DoRothEA_A (8 up, 0 down); PMID 9444957, 29510376
- WIPF1: ExTRI2; PMID 32099396, 34245091
- WT1: ExTRI2, TRRUST, DoRothEA_A (3 up, 0 down); PMID 18064385
- YAP1: ExTRI2 (3 up, 0 down); PMID 36504910, 32128839
- ZEB1: ExTRI2, NTNU Curated (12 up, 0 down); PMID 17615296, 21317430, 28247944, 33712555, 25880398, 26455323
- ZEB2: ExTRI2 (2 up, 0 down); PMID 17615296, 28247944, 33712555, 19424592
- ZNF175: TFactS, DoRothEA_A (2 up, 0 down); PMID 19034670
- ZNF267: ExTRI2 (2 up, 0 down); PMID 21840307
- ZNF683: ExTRI2; PMID 32350509

Repressed targets (81):
- ALDH3A1 (aldehyde dehydrogenase 3 family member A1): ExTRI2; PMID 36652264
- ALDOC (aldolase, fructose-bisphosphate C): ExTRI2; PMID 36997056
- APOBEC3A (apolipoprotein B mRNA editing enzyme catalytic subunit 3A): ExTRI2 (1 up, 2 down); PMID 34659891, 35020946
- AR (androgen receptor): ExTRI2; PMID 28050800
- ATP6V0A1 (ATPase H+ transporting V0 subunit a1): ExTRI2; PMID 26254334
- AXL (AXL receptor tyrosine kinase): ExTRI2 (0 up, 2 down); PMID 35837768, 11424091
- BAX (BCL2 associated X, apoptosis regulator): ExTRI2, HTRI, TRRUST, SIGNOR, NTNU Curated, DoRothEA_A (1 up, 13 down); PMID 17213822, 12145208
- BCL6 (BCL6 transcription repressor): ExTRI2; PMID 30566881
- BIRC2 (baculoviral IAP repeat containing 2): ExTRI2, DoRothEA_A; PMID 11424091
- BIRC3 (baculoviral IAP repeat containing 3): ExTRI2, NTNU Curated (1 up, 1 down); PMID 19411629
- CA9 (carbonic anhydrase 9): ExTRI2, TRRUST (1 up, 1 down); PMID 18381358
- CCL11 (C-C motif chemokine ligand 11): ExTRI2 (1 up, 2 down); PMID 37231959
- CCND3 (cyclin D3): ExTRI2, NTNU Curated (0 up, 5 down); PMID 21841808
- CD1D (CD1d molecule): ExTRI2; PMID 25929465
- CDH1 (cadherin 1): ExTRI2 (1 up, 2 down); PMID 25421630, 32799885, 26041563
- CDH2 (cadherin 2): ExTRI2 (1 up, 1 down); PMID 25421630
- CHAC1 (ChaC glutathione specific gamma-glutamylcyclotransferase 1): ExTRI2; PMID 37490064
- CHUK (component of inhibitor of nuclear factor kappa B kinase complex): ExTRI2, HTRI, TRRUST, TFactS, NTNU Curated, DoRothEA_A (12 up, 1 down); PMID 15469934, 29950928
- CLU (clusterin): ExTRI2; PMID 36652264
- COL11A1 (collagen type XI alpha 1 chain): ExTRI2; PMID 34944877
- COL1A1 (collagen type I alpha 1 chain): ExTRI2, TRRUST, DoRothEA_A (0 up, 3 down); PMID 16564026, 34820381
- COL1A2 (collagen type I alpha 2 chain): ExTRI2, NTNU Curated (6 up, 3 down); PMID 11278621, 24058639, 16564026, 22829018, 11919190, 15741186, 21424123
- COL4A1 (collagen type IV alpha 1 chain): ExTRI2 (0 up, 2 down); PMID 35532293
- COL4A2 (collagen type IV alpha 2 chain): ExTRI2 (0 up, 2 down); PMID 35532293
- CSNK2A2 (casein kinase 2 alpha 2): ExTRI2, TFactS, NTNU Curated, DoRothEA_A (2 up, 2 down); PMID 11389726, 10849443, 19027835, 16335532, 11827174
- CSNK2B (casein kinase 2 beta): ExTRI2, TRRUST, TFactS, DoRothEA_A; PMID 11389726, 11827174
- CXCR5 (C-X-C motif chemokine receptor 5): ExTRI2; PMID 30566881
- DAD1 (defender against cell death 1): ExTRI2, DoRothEA_A; PMID 11424091
- DLK1 (delta like non-canonical Notch ligand 1): ExTRI2 (0 up, 2 down); PMID 35059744
- DNMT3B (DNA methyltransferase 3 beta): ExTRI2; PMID 28220825
- DROSHA (drosha ribonuclease III): ExTRI2; PMID 25351346
- DUSP4 (dual specificity phosphatase 4): ExTRI2; PMID 25294825
- EDA (ectodysplasin A): ExTRI2; PMID 16738537
- EDN1 (endothelin 1): ExTRI2; PMID 27612006, 29337876
- ELF3 (E74 like ETS transcription factor 3): ExTRI2; PMID 28247944
- EPOR (erythropoietin receptor): ExTRI2, NTNU Curated (0 up, 2 down); PMID 16294212
- FBP1 (fructose-bisphosphatase 1): ExTRI2; PMID 31444412
- FGF2 (fibroblast growth factor 2): ExTRI2 (1 up, 1 down); PMID 36756881
- FHL2 (four and a half LIM domains 2): ExTRI2; PMID 21258770
- FPGS (folylpolyglutamate synthase): ExTRI2 (0 up, 2 down); PMID 25229333
- GATA1 (GATA binding protein 1): ExTRI2, NTNU Curated (2 up, 2 down); PMID 16294212, 8510925
- GATA6-AS1 (GATA6 antisense RNA 1): ExTRI2; PMID 38057853
- GDE1 (glycerophosphodiester phosphodiesterase 1): ExTRI2; PMID 34039939
- HCRT (hypocretin neuropeptide precursor): ExTRI2; PMID 37126681
- HIF1A (hypoxia inducible factor 1 subunit alpha): ExTRI2; PMID 29337876
- HOXA10 (homeobox A10): ExTRI2; PMID 17688409
- HOXA13 (homeobox A13): ExTRI2 (0 up, 2 down); PMID 33746773
- IKBKB (inhibitor of nuclear factor kappa B kinase subunit beta): ExTRI2 (1 up, 1 down); PMID 30177839
- IL10 (interleukin 10): ExTRI2, CytReg, NTNU Curated, DoRothEA_A (8 up, 11 down); PMID 22266280, 17376198, 14682393, 15728239
- IL17A (interleukin 17A): ExTRI2 (0 up, 2 down); PMID 35747716, 17967903
- IL2 (interleukin 2): ExTRI2, TRRUST, CytReg, NTNU Curated, DoRothEA_A (8 up, 8 down); PMID 7876544, 24019486, 9780181, 33162030
- IL3 (interleukin 3): TRRUST, TFactS, CytReg, DoRothEA_A (2 up, 2 down); PMID 8704203, 12387738, 25861992
- IL4R (interleukin 4 receptor): ExTRI2; PMID 30566881
- IL6ST (interleukin 6 cytokine family signal transducer): ExTRI2; PMID 30843878
- INPP4B (inositol polyphosphate-4-phosphatase type II B): ExTRI2 (1 up, 1 down); PMID 29343273, 26411369
- ITGAM (integrin subunit alpha M): ExTRI2; PMID 28276053
- ITGB1 (integrin subunit beta 1): ExTRI2; PMID 27094578
- KLRG1 (killer cell lectin like receptor G1): ExTRI2; PMID 28276053
- KRT12 (keratin 12): ExTRI2; PMID 36652264
- KRT3 (keratin 3): ExTRI2; PMID 36652264
- MAGEA1 (MAGE family member A1): ExTRI2; PMID 25363021
- MCM4 (minichromosome maintenance complex component 4): ExTRI2; PMID 26365772
- MIR222 (microRNA 222): ExTRI2; PMID 21711453, 28617551
- MIR31 (microRNA 31): ExTRI2, NTNU Curated (0 up, 3 down); PMID 24582497, 25927669
- MIR320A (microRNA 320a): ExTRI2; PMID 25159093
- MIR4521 (microRNA 4521): ExTRI2; PMID 33407516
- NDRG1 (N-myc downstream regulated 1): ExTRI2, TRRUST, DoRothEA_A (5 up, 2 down); PMID 18381358, 36718855
- PDX1 (pancreatic and duodenal homeobox 1): ExTRI2 (0 up, 3 down); PMID 26564177
- PPARG (peroxisome proliferator activated receptor gamma): ExTRI2; PMID 27612006
- PPP2R1B (protein phosphatase 2 scaffold subunit Abeta): NTNU Curated (1 up, 1 down); PMID 22827437
- PRDM1 (PR/SET domain 1): ExTRI2 (1 up, 1 down); PMID 32350509, 28439269, 17977828, 24019486
- RUNX1T1 (RUNX1 partner transcriptional co-repressor 1): ExTRI2, NTNU Curated (0 up, 2 down); PMID 20487545
- SLC9A2 (solute carrier family 9 member A2): ExTRI2 (0 up, 4 down); PMID 37688782
- SOCS1 (suppressor of cytokine signaling 1): ExTRI2, NTNU Curated, DoRothEA_A (0 up, 2 down); PMID 15199062
- SPRY4 (sprouty RTK signaling antagonist 4): ExTRI2; PMID 25294825
- TBXAS1 (thromboxane A synthase 1): TRRUST, TFactS, SIGNOR, DoRothEA_A (2 up, 2 down); PMID 14586398
- TERT (telomerase reverse transcriptase): ExTRI2, TRRUST, NTNU Curated, DoRothEA_A (7 up, 4 down); PMID 20842112, 16556873, 27449293, 29262649, 27127803, 30093619, 31888467, 38016019 and 1 more
- TET1 (tet methylcytosine dioxygenase 1): ExTRI2; PMID 26776158
- TFRC (transferrin receptor): ExTRI2, TFactS, NTNU Curated, DoRothEA_A (0 up, 4 down); PMID 12439744, 12547252
- THBS1 (thrombospondin 1): NTNU Curated, DoRothEA_A; PMID 23933487
- TNS3 (tensin 3): ExTRI2 (1 up, 2 down); PMID 38187702

Targets with no sign in the literature, given a positive sign by the database's default rules (155):
- ABCC1: DoRothEA_A
- ACAN: ExTRI2; PMID 24111521
- ACE: NTNU Curated; PMID 18577431
- AIM2: ExTRI2; PMID 33505023
- AKR1B10: ExTRI2, NTNU Curated; PMID 19236911
- ALG12 (ALG12 alpha-1,6-mannosyltransferase): NTNU Curated; PMID 23818223
- AQP2 (aquaporin 2): ExTRI2; PMID 34308668
- ARHGDIB: ExTRI2, GEREDB, NTNU Curated; PMID 18006811
- ASAP1: DoRothEA_A
- AXIN1: ExTRI2; PMID 15592518
- B3GAT3: DoRothEA_A
- BATF: ExTRI2; PMID 37968405
- BRCA2: TFactS
- BRD4: ExTRI2; PMID 28474232
- CAV1: ExTRI2; PMID 15138262, 12732217
- CBL: ExTRI2; PMID 3422214
- CCL3: TFactS
- CD14: ExTRI2; PMID 15592518
- CD209: ExTRI2; PMID 12957386
- CD226 (CD226 molecule): ExTRI2; PMID 16887814
- CD79B: TFactS
- CDC37: DoRothEA_A
- CDH13 (cadherin 13): DoRothEA_A
- CDK4: DoRothEA_A
- CDKN1B: ExTRI2, DoRothEA_A; PMID 17339335
- CEACAM1: ExTRI2; PMID 29558679
- COPS2: DoRothEA_A
- CR1: TRRUST; PMID 10533284
- CSF3: ExTRI2; PMID 21584592
- DCN: ExTRI2; PMID 21424123
- DIO3: ExTRI2; PMID 26150526
- EBF1: ExTRI2, NTNU Curated, Pavlidis2021; PMID 17101802
- EBI3: TFactS
- EGR2: DoRothEA_A
- EIF4G1: TFactS
- ELF1: ExTRI2; PMID 21491078
- ELF2: ExTRI2; PMID 21491078
- ELK1: ExTRI2; PMID 21491078
- EMSY: TRRUST, DoRothEA_A; PMID 24582497
- ESRRB: ExTRI2; PMID 1895400
- ETS2: GEREDB, DoRothEA_A; PMID 1501883
- ETV4: ExTRI2, TFactS, DoRothEA_A; PMID 10915220, 1517230
- ETV5: ExTRI2; PMID 21491078
- F13A1: TRRUST, TFactS, DoRothEA_A; PMID 10037697
- FCGRT: TFactS
- FCMR (Fc mu receptor): ExTRI2; PMID 32679859
- FGFBP1: TRRUST, TFactS, DoRothEA_A; PMID 9668098
- FGL2: ExTRI2, TFactS; PMID 12752447
- FKBP1AP3 (FKBP prolyl isomerase 1A pseudogene 3): ExTRI2; PMID 16122887
- FLII: TFactS
- FOSL1: TFactS, DoRothEA_A
- GABPA: DoRothEA_A
- GABRE: ExTRI2; PMID 15592518
- GATA4: ExTRI2, NTNU Curated; PMID 22056786
- GGH: TFactS
- GH1: NTNU Curated; PMID 22160539
- GSTM1: NTNU Curated; PMID 12907668
- GZMB: TFactS, DoRothEA_A
- HBEGF: TFactS
- HK1: ExTRI2; PMID 29335523
- HSPA1L: ExTRI2; PMID 15592518
- HSPA6: ExTRI2; PMID 15592518
- HSPA8: ExTRI2; PMID 15592518
- HSPE1: ExTRI2; PMID 15592518
- ICOS: ExTRI2; PMID 34830080
- ID1: ExTRI2; PMID 22714536
- IDH2: ExTRI2; PMID 35255310
- IER5: DoRothEA_A
- IFNG-AS1: ExTRI2; PMID 25225667
- IFT20: ExTRI2, NTNU Curated; PMID 23316056
- IGHG3: TFactS
- IL12B: TFactS, DoRothEA_A
- ITGA4: TFactS, DoRothEA_A
- ITGAX: TFactS
- JAG2 (jagged canonical Notch ligand 2): ExTRI2; PMID 10662552
- JAK1: ExTRI2; PMID 37348755
- JAK3: HTRI, DoRothEA_A; PMID 12794134
- KRT80: ExTRI2; PMID 34659572
- L1CAM: ExTRI2; PMID 35003395
- LCP1: TFactS, DoRothEA_A; PMID 12082130
- LINC00941: ExTRI2; PMID 36612299
- LTF: DoRothEA_A
- LUM: ExTRI2; PMID 21424123
- MAPK1: ExTRI2; PMID 25294825, 17658891
- MEF2A: TFactS
- MGAT4B: ExTRI2; PMID 23001868
- MGAT5B: DoRothEA_A
- MIR23B: ExTRI2; PMID 34686186
- MIR506: ExTRI2; PMID 26362716
- MPG: ExTRI2; PMID 8756339
- MS4A1: ExTRI2; PMID 32482755
- MSR1: TFactS
- NCF1: ExTRI2; PMID 29970819
- NFATC1: ExTRI2; PMID 28317936
- NFKB1 (nuclear factor kappa B subunit 1): TFactS, DoRothEA_A
- NFKB2: ExTRI2; PMID 37087499
- NKG7: ExTRI2; PMID 34911739
- NOTCH1: ExTRI2; PMID 32924017
- NR1H2: NTNU Curated; PMID 10675617
- NSFL1C: ExTRI2; PMID 17872466
- OAS2 (2'-5'-oligoadenylate synthetase 2): DoRothEA_A
- PAXIP1: ExTRI2; PMID 31823805
- PCSK6: ExTRI2, DoRothEA_A; PMID 9378725
- PFKFB3: ExTRI2; PMID 29335523
- POLD1: DoRothEA_A
- POR: DoRothEA_A
- PRF1: GEREDB, NTNU Curated; PMID 15907486, 12387738
- PRKCD: ExTRI2; PMID 15741186
- PTPA: TFactS, NTNU Curated, DoRothEA_A; PMID 22827437
- PTPN22: ExTRI2; PMID 28439269
- RAB29 (RAB29, member RAS oncogene family): ExTRI2; PMID 22232350
- RB1: ExTRI2; PMID 23383271
- RGL2 (ral guanine nucleotide dissociation stimulator like 2): ExTRI2; PMID 33995912
- SCD: ExTRI2; PMID 38167845
- SERPINB2 (serpin family B member 2): ExTRI2; PMID 21424123
- SFRP1 (secreted frizzled related protein 1): ExTRI2; PMID 16077939
- SGPP1: TFactS
- SLC19A1: TFactS, DoRothEA_A
- SLC2A3: ExTRI2; PMID 33995912
- SLIT3: ExTRI2; PMID 16211308
- SMAD4: DoRothEA_A
- SMPD1: ExTRI2; PMID 23936314
- SOX4: ExTRI2; PMID 34039939
- SPI1: ExTRI2; PMID 21491078
- SPRY2: TRRUST, TFactS, DoRothEA_A; PMID 14644509
- SQSTM1: TRRUST; PMID 9762895
- SRF: TFactS, NTNU Curated; PMID 10330138, 10602487
- STAT4 (signal transducer and activator of transcription 4): ExTRI2; PMID 28439269
- STOM: ExTRI2; PMID 8825639
- SULT1E1: ExTRI2; PMID 31957831
- SURF1: DoRothEA_A
- TAF12: ExTRI2, TRRUST, DoRothEA_A; PMID 18567809
- TAL1: TFactS
- TAT (tyrosine aminotransferase): TFactS
- TCEAL1: DoRothEA_A
- TCF4: ExTRI2; PMID 34686186
- TCF7: ExTRI2; PMID 37968405
- TFCP2L1: ExTRI2; PMID 34278501
- TGM2: ExTRI2; PMID 31570702, 34817668
- TIMM50 (translocase of inner mitochondrial membrane 50): ExTRI2, NTNU Curated; PMID 21621504
- TIMP4: ExTRI2; PMID 28028835
- TNFRSF10A: DoRothEA_A
- TNFRSF10B: DoRothEA_A
- TNFSF8: ExTRI2; PMID 9349718
- TNNC1: TFactS
- TOM1 (target of myb1 membrane trafficking protein): DoRothEA_A
- TRPA1: ExTRI2; PMID 28220825
- TTYH3: DoRothEA_A
- UBE2N: ExTRI2; PMID 25503582
- UCP1: TFactS
- VDR: ExTRI2; PMID 11073980
- VIM: ExTRI2; PMID 32799885
- VIPR1: ExTRI2; PMID 11193820
- WAS (WASP actin nucleation promoting factor): TRRUST, TFactS, DoRothEA_A; PMID 10066431
- ZBTB16: ExTRI2; PMID 34830080
